A human gene variant entry

Variations
* mutations; OmimVar: 191290

Networks
* Dopamine and serotonin metabolism (nt06028)
* Neuroactive ligand signaling (nt06544)

Diseases
* Dopa-responsive dystonia (H02557)

Name of this variant: TH deficiency
KEGG variant 7054v1, Homo sapiens
Type: Loss of function
Gene: TH  tyrosine 3-monooxygenase isoform a

References
* Knappskog PM et al. Recessively inherited L-DOPA-responsive dystonia caused by a point mutation (Q381K) in the tyrosine hydroxylase gene. Hum Mol Genet 4:1209-12 (1995) PMID:8528210
